Possible Homo sapiens genes, matched automatically to the figure's text: NAMPT, NMNAT1, SLC25A33

Caption: Sir2 catalyzes the transfer of acetyl group from the protein to ADP-ribose moiety of NAD+ to form O-acetyl-ADP-ribose (OAADPr) and nicotinamide (NAM). Nicotinamide phosphoribosyltransferase (Nampt), the rate limiting enzyme in NAD biosynthetic pathway converts NAM to nicotinamide mononucleotide (NMN). NMN is then converted to NAD by nicotinamide mononucleotide adenylyltransferase (Nmnat). Another NAD salvage pathway component, Pnc1, converts NAM to nicotinic acid.
Paper: SIRTUIN REGULATION IN AGING AND INJURY. Ninu Poulose, et al. Biochim Biophys Acta. ;1852(11):2442-2455. PMC4682052, F1
Pathway figure: SIRTUIN REGULATION IN AGING AND INJURY
